MNXR164240: (6-4)DNA photolyase

Reaction: hnu (MNXM517) + a cytosine-cytosine (6-4) photoproduct in DNA (MNXM743824) = two adjacent 2'-deoxycytidines in DNA (MNXM743819)
Not balanced or not checked.
EC numbers: 4.1.99.13 ((6-4)DNA photolyase)

The same reaction in each source database:
- MetaCyc RXN-19241: a cytosine-cytosine (6-4) photoproduct in DNA + hν => two adjacent 2'-deoxycytidines in DNA
